Defective Mismatch Repair Associated With MSH2

Organism: Homo sapiens
Source: Reactome R-HSA-5632928

Parent pathway: Diseases of Mismatch Repair (MMR)

MSH2 is homologous to the E. coli MutS gene and is involved in DNA mismatch repair (MMR) (Fishel et al., 1994). Heterozygous mutations in the MSH2 gene result in hereditary nonpolyposis colorectal cancer-1. Variants of MSH2 are associated with hereditary nonpolyposis colorectal cancer. Alteration of MSH2 is also involved in Muir-Torre syndrome and mismatch repair cancer syndrome.
Evidence (PubMed): 8252616, 12419761

Steps (the source gives no order):

Step 1: MSH2 variant:MSH6-defective DNA mismatch repair
MSH2 is homologous to the E. coli MutS gene and is involved in DNA mismatch repair (MMR) (Fishel et al., 1994).
Evidence to support a role for the mismatch repair genes human mutS homolog 2 (hMSH2) in the etiology of colorectal cancer has come from linkage analysis, segregation studies, and molecular biologic analysis. More recently, carriers of potentially pathogenic mutations in the hMSH2 genes have consistently been shown to be at a greatly increased risk of developing colorectal cancer compared with the general population.
Two variants are described here MSH2 ARG406TER and MSH2 GLN601TER. Both variants disrupt the formation of the MSH2:MSH6 complex. The MSH2 ARG406TER occured in a kindred with hereditary nonpolyposis colorectal cancer. The variant contains a CGA-to-TGA transition in codon 406, resulting in change of arginine to a stop (Leach et al., 1993).
The MSH2 GLN601TER variant occurs in a kindred with characteristics of the Muir-Torre syndrome (Kolodner et al., 1994).
Failed reaction: it does not take place, and no products form. Normal inputs: MSH6 + MSH2 Variants
Compartment: nucleoplasm
Where:
  MSH2 Variants = any of MSH2 R406*, MSH2 GLN601TER
  MSH2 GLN601TER: with glycine 601 mutated
Evidence (PubMed): 7713503, 8261515

Step 2: MSH2 variant:MSH3-defective DNA mismatch repair
MSH2 is homologous to the E. coli MutS gene and is involved in DNA mismatch repair (MMR) (Fishel et al., 1994).
Evidence to support a role for the mismatch repair genes human mutS homolog 2 (hMSH2) in the etiology of colorectal cancer has come from linkage analysis, segregation studies, and molecular biologic analysis. More recently, carriers of potentially pathogenic mutations in the hMSH2 genes have consistently been shown to be at a greatly increased risk of developing colorectal cancer compared with the general population.
Two variants are described here MSH2 ARG406TER and MSH2 GLN601TER (Leach et al., 1993, Kolodner et al., 1994). Both variants disrupt the formation of the MSH2:MSH3 complex. The MSH2 ARG406TER occurred in a kindred with hereditary nonpolyposis colorectal cancer. The variant contains a CGA-to-TGA transition in codon 406, resulting in change of arginine to a stop.
The MSH2 GLN601TER variant occurs in a kindred with characteristics of the Muir-Torre syndrome (Kolodner et al., 1994).
Failed reaction: it does not take place, and no products form. Normal inputs: MSH3 + MSH2 Variants
Compartment: nucleoplasm
Evidence (PubMed): 7713503, 8261515

Members (3): MSH2, MSH3, MSH6